Insulin receptor cascade was uniquely up regulated in ER− cells when treated with AA
Estrogen receptor-dependent genomic expression profiles in breast cancer cells in response to fatty acids. Faizeh Alquobaili, et al. J Carcinog. 2009;8:17. PMC2844056, F6

The insulin receptor cascade was uniquely up regulated in ER− cells when treated with AA. Ingenuity pathway analysis of the insulin receptor cascade showing the expression patterns of the pathway component in ER− cells. Cells were treated with AA at 6 and 24 hrs. RNA was isolated and hybridized on the cDNA microarray slides as detailed in materials and methods. Images were analyzed using GenePix 6.0 and data were analyzed using GeneSpring 10.1

Possible Homo sapiens genes, matched automatically to the figure's text: ESR2, SMAD4, SPIB, RCAN1, ADIPOQ, VEGFA, IRF4, TRAF4, LTB, LIFR, IL4, LTA, CSF3R, HAS2, NR3C1, NTF3, KHDRBS1, LOX, VPREB1
